MNXR144078: RXN-8290.c

Reaction: UDP (MNXM1102128) + kaempferol 3-O-beta-D-glucosyl-(1->2)-glucosyl-(1->2)-beta-D-glucoside (MNXM164857) + H(+) (MNXM1) = UDP-alpha-D-glucose (MNXM1364019) + kaempferol 3-O-beta-D-glucosyl-(1->2)-beta-D-glucoside (MNXM730873)
Mass and charge balanced.
EC numbers: 2.4.1.240 (flavonol-3-O-glycoside glucosyltransferase)

The same reaction in each source database:
- MetaCyc RXN-8290: UDP-alpha-D-glucose + kaempferol 3-O-beta-D-glucosyl-(1->2)-beta-D-glucoside => kaempferol 3-O-beta-D-glucosyl-(1->2)-glucosyl-(1->2)-beta-D-glucoside + UDP
- ModelSEED rxn24757 (RXN-8290.c): kaempferol 3-O-beta-D-glucosyl-(1->2)-glucoside + UDP-GLUCOSE = UDP + kaempferol 3-O-beta-D-glucosyl-(1->2)-glucosyl-(1->2)-beta-D-glucoside
- ModelSEED rxn37352 (RXN-8290.c.metaexp.CPD-12575): UDP-glucose + kaempferol 3-O-beta-D-glucosyl-(1->2)-glucoside = UDP + kaempferol 3-O-beta-D-glucosyl-(1->2)-glucosyl-(1->2)-beta-D-glucoside
